1-18:0-2-18:3-phosphatidylcholine (cpd25135) in ModelSEED biochemistry

formula C44H82NO8P, charge 0, mass 783.0; SMILES CC/C=C\C/C=C\C/C=C\CCCCCCCC(=O)O[C@H](COC(=O)CCCCCCCCCCCCCCCCC)COP(=O)([O-])OCC[N+](C)(C)C; InChIKey WZCLAXMADUBPSG-RIXBAXMTSA-N

Synonyms: 1-octadecanoyl-2-(9Z,12Z,15Z-octadecatrienoyl)-glycero-3-phosphocholine; 1-octadecanoyl-2-(9Z,12Z,15Z-octadecatrienoyl)-sn-glycero-3-phosphocholine; 18:0-18:3-PC; GPCho(18:0/18:3); GPCho(18:0/18:3n3); GPCho(18:0/18:3omega3); GPCho(36:3); PC(18:0/18:3(9Z,12Z,15Z))

MetaCyc CPD-8281; ChEBI 78022

Formed in:
- H2O [inside] + ATP [inside] + 1-18:0-2-18:3-phosphatidylcholine [inside] => ADP [inside] + Phosphate [inside] + H+ [inside] + 1-18:0-2-18:3-phosphatidylcholine [outside] (rxn18242, EC 3.6.3.1)
Consumed in:
- Glycerol + 1-18:0-2-18:3-phosphatidylcholine <=> 1-18:0-lysoPC + 1-(9Z,12Z,15Z-octadecatrienoyl)-glycerol (rxn51314)
- H2O + 1-18:0-2-18:3-phosphatidylcholine => H+ + Linolenate + 1-18:0-lysoPC (rxn51365)